17,20-dihydroxy-4-pregnen-3-one
Danio rerio, Comparative Toxicogenomics Database, MeSH C007433

17,20-dihydroxy-4-pregnen-3-one results in increased expression of protein:
- ccnb1 (PMID 16336677)
